The Flavin-based Extracellular Electron Transfer (F-EET) Family (TC 5.B.14)
============================================================

Transporter Classification Database family. Class 5: Transmembrane Electron Carriers; subclass 5.B: Transmembrane 1-electron transfer carriers.

The Flavin-based Extracellular Electron Transfer (F-EET) Family

Extracellular electron transfer (EET) describes microbial bioelectrochemical processes in which electrons are transferred from the cytosol to the exterior of the cell or vice versa. Mineral-respiring Gram-negaive bacteria use elaborate haem-based electron transfer mechanisms (see TC#s 5.B.8 and 5.B.9). Light et al. 2018 showed that the food-borne pathogen, Listeria monocytogenes, uses a flavin-based EET mechanism to deliver electrons to extracellular iron or an electrode. By performing a forward genetic screen to identify L. monocytogenes mutants with diminished extracellular ferric iron reductase activity, an eight-gene locus was identified that is responsible for EET. This locus encodes a specialized cytoplasmic NADH dehydrogenase that segregates EET from aerobic respiration by channelling electrons to a discrete membrane-localized quinone pool. Other proteins facilitate the assembly of an extracellular flavoprotein that, in conjunction with free-molecule flavin shuttles, mediates electron transfer to extracellular acceptors such as Fe3+. This system thus establishes a simple electron conduit that is compatible with the single-membrane structure of the Gram-positive cell. Activation of EET supports growth on non-fermentable carbon sources, and an EET mutant exhibited a competitive defect within the mouse gastrointestinal tract. Orthologues of the genes responsible for EET are present in hundreds of species across the Firmicutes phylum, including multiple pathogens and commensal members of the intestinal microbiota, and correlate with EET activity in assayed strains (Light et al. 2018). In fact, EET is probably associated with half of all bacteria, and the process requires extracytoplasmic flavinylation by AbpE, a mediator of extracytosolic electron transfer (Méheust et al. 2021).

Type II NADH dehydrogenase—or Ndh1 in L. monocytogenes—catalyses electron exchange from cytosolic NADH to a lipid-soluble quinone derivative, which is the first step in the respiratory electron transport chain. Ndh2, which is encoded by one of the genes in the EET locus, is a protein with an N-terminal type II NADH dehydrogenase domain and a unique transmembrane C-terminal domain that is absent from functionally characterized enzymes. Consistent with Ndh2 being a novel NADH dehydrogenase, Light et al. 2018 observed that EET activation correlated with cellular NAD+ levels. Furthermore, the proteins DmkA and DmkB—which are encoded by two other genes in the EET locus—are paralogues of the highly conserved microbial enzymes MenA and HepT, which catalyse terminal steps in the production of the quinone demethylmenaquinone. In Escherichia coli, three different quinones—demethylmenaquinone, menaquinone and ubiquinone—are used to selectively channel electrons to different electron acceptors. Thus, a distinct quinone derivative and NADH dehydrogenase functionally segregate electron fluxes for EET and aerobic respiration (Light et al. 2018). Extracellular electron transfer pathways and the use of protein modeling tools to investigate novel electron transfer proteins and protein complexes have been reviewed (Burton et al. 2025). While these protein models are hypothetical, they provide new insight into features that may explain how extracellular electron transfer complexes interact with a range of different environmental substrates.